# TPP regulon

Organism: Vibrio cholerae O1 biovar eltor str. N16961
Source: RegPrecise 3
Regulator type: RNA regulatory element
Size: 10 genes in 3 operons
Method: comparative genomics reconstruction; positions are relative to the first gene's start codon

Regulated operons:
Operon thiB-thiP-thiQ
  Element: TGCGATGTTCGCGGT... at -128 (score 31)
  thiB (VC2539): Thiamin ABC transporter, substrate-binding component
  thiP (VC2538): Thiamin ABC transporter, transmembrane component
  thiQ (VC2537): Thiamin ABC transporter, ATPase component
Operon thiC-thiE-thiF-thiS-thiG-thiH
  Element: TCCACTTGTCGGAGT... at -198 (score 76.2)
  thiC (VC0061): Thiamin biosynthesis protein ThiC
  thiE (VC0062): Thiamin-phosphate pyrophosphorylase (EC 2.5.1.3)
  thiF (VC0063): Sulfur carrier protein adenylyltransferase ThiF
  thiS (VC0064): Sulfur carrier protein ThiS
  thiG (VC0065): Thiazole biosynthesis protein ThiG
  thiH (VC0066): Thiazole biosynthesis protein ThiH
Operon thiD
  Element: TCCTGTAGTCGGGGA... at -307 (score 54.4)
  thiD (VC1296): Phosphomethylpyrimidine kinase (EC 2.7.4.7)

Biological process: Thiamine biosynthesis
Effector: Thiamine pyrophosphate
Regulator family: RF00059
Regulog: TPP - Vibrionales
